microRNA: hsa-miR-769-5p
Species: Homo sapiens
Database: miRTarBase
Content: experimentally tested microRNA to target interactions; genes are those of the organism named

Repressed targets with strong evidence (3):
- ETS1 (ETS proto-oncogene 1, transcription factor): Luciferase reporter assay, Western blotting, qRT-PCR, Immunocytochemistry (ICC); PMID 32099382
- GSK3B (glycogen synthase kinase 3 beta): Immunofluorescence, Luciferase reporter assay, qRT-PCR, Western blot (site AUACAAGUGAGAUCCAGGUCUCU); PMID 27470346
- TRAPPC2B (trafficking protein particle complex subunit 2B): Luciferase reporter assay, Other; PMID 18835392

Weak evidence from CLASH, PMID 23622248 (80):
ACTN4, ADPGK, AK1, ARHGEF3, ARL1, ATP11A, BACH1, BARX2, BCAT1, CAPNS1, CLYBL, CNOT6, CRACD, CREBBP, CTC1, CYRIB, DDX24, DPH5, EIF4E, EIF5A, FANCD2, FBXO45, FKRP, FOXK2, GART,
GGPS1, GLA, GOT1, GPCPD1, GSE1, H4C15, HELLS, IGSF3, ILF3, INTS1, ITGB1, KDM2A, LPIN2, LRBA, LSM4, MACROH2A2, MAPK1, MCCC2, MGAT5, MIF, MTG2, NABP2, NBPF15, NCLN, NCSTN,
NDE1, PALM2AKAP2, PARP6, PHLPP2, PKM, PLEKHA1, PRDX4, PRUNE2, PSMD3, QRSL1, RNF40, RPL14, RPRD2, SCML2, SPAG5, SPEN, SPIRE1, SRRM2, SRSF4, TCERG1, TFRC, TMEM165, TMEM97, TRIM59, TRMT61A,
TSKU, UBQLN4, WDR18, WDR62, ZC3H14

Weak evidence from HITS-CLIP, PMID 19536157 (4):
FGG, IFNGR2, MOB3A, SLFN5

Weak evidence from HITS-CLIP, PMID 23313552 (30):
AEN AGXT2 APOC3 ARHGEF18 ARSB ATXN3 CLCC1 CRNKL1 CTSS DCUN1D5 EXOSC2 GGCX ITPRIPL2 MOB1B MRO NUP205 ORC6 OTUD3 PAPOLG PCDHB11 PDXK PHAX QPCTL RNF115 TRIM45
UBE2B UBE2D3 USP6NL ZNF264 ZNF652

Weak evidence from HITS-CLIP, PMID 23706177 (1):
OGFRL1

Weak evidence from HITS-CLIP, PMID 23824327 (8):
ZSCAN29 RAD51 SLC10A6 ZNF486 IL17REL TRAF1 NT5DC3 ZNF554

Weak evidence from HITS-CLIP, PMID 24906430 (2):
ABCF3, BICD2

Weak evidence from HITS-CLIP, PMID 27418678 (1):
HSBP1

Weak evidence from PAR-CLIP, PMID 20371350 (5):
ELOA, NBPF12, VPS8, ZNF678, ZNF714

Weak evidence from PAR-CLIP, PMID 21572407 (11):
AHCYL2, GFPT1, MAGI3, PAICS, PEX2, PEX26, SH3RF2, WDR13, XRCC2, ZC3HAV1, ZNF280B

Weak evidence from PAR-CLIP, PMID 22012620 (7):
ZNF665, KLF2, YWHAE, RBM4B, PHACTR4, ZDHHC8, TFEC

Weak evidence from PAR-CLIP, PMID 22100165 (9):
- ALG13 (ALG13 UDP-N-acetylglucosaminyltransferase subunit)
- KLHL11 (kelch like family member 11)
- LRWD1 (leucine rich repeats and WD repeat domain containing 1)
- PDE6D (phosphodiesterase 6D)
- PLEKHG4B (pleckstrin homology and RhoGEF domain containing G4B)
- POLI (DNA polymerase iota)
- RAB3GAP1 (RAB3 GTPase activating protein catalytic subunit 1)
- SANBR (SANT and BTB domain regulator of CSR)
- SLC7A6OS (solute carrier family 7 member 6 opposite strand)

Weak evidence from PAR-CLIP, PMID 23446348 (10):
- AP3S2 (adaptor related protein complex 3 subunit sigma 2)
- ARPIN-AP3S2 (ARPIN-AP3S2 readthrough)
- CEP97 (centrosomal protein 97)
- COX6B1 (cytochrome c oxidase subunit 6B1)
- NELL2 (neural EGFL like 2)
- PRKAR2A (protein kinase cAMP-dependent type II regulatory subunit alpha)
- S1PR2 (sphingosine-1-phosphate receptor 2)
- URGCP (upregulator of cell proliferation)
- ZNF431 (zinc finger protein 431)
- ZNF573 (zinc finger protein 573)

Weak evidence from PAR-CLIP, PMID 23592263 (19):
- TMEM170B (transmembrane protein 170B)
- HOXD3 (homeobox D3)
- PTGR3 (prostaglandin reductase 3)
- EHD1 (EH domain containing 1)
- TBC1D19 (TBC1 domain family member 19)
- OSBPL2 (oxysterol binding protein like 2)
- HEATR3 (HEAT repeat containing 3)
- PABPC1L2A (poly(A) binding protein cytoplasmic 1 like 2A)
- MAPKAPK5 (MAPK activated protein kinase 5)
- SLC7A5 (solute carrier family 7 member 5)
- PABPC1L2B (poly(A) binding protein cytoplasmic 1 like 2B)
- ZNF324B (zinc finger protein 324B)
- GSPT1 (G1 to S phase transition 1)
- LZIC (leucine zipper and CTNNBIP1 domain containing)
- JOSD1 (Josephin domain containing 1)
- TCEA3 (transcription elongation factor A3)
- LRP3 (LDL receptor related protein 3)
- MSMO1 (methylsterol monooxygenase 1)
- LRPPRC (leucine rich pentatricopeptide repeat containing)

Weak evidence from PAR-CLIP, PMID 26701625 (12):
- NFIC (nuclear factor I C)
- SLC37A2 (solute carrier family 37 member 2)
- SACK1H (scaffolding CK1 anchoring protein H)
- GRK2 (G protein-coupled receptor kinase 2)
- CXCL5 (C-X-C motif chemokine ligand 5)
- SURF4 (surfeit 4)
- LY75-CD302 (LY75-CD302 readthrough)
- SHANK3 (SH3 and multiple ankyrin repeat domains 3)
- CD302 (CD302 molecule)
- PELP1 (proline, glutamate and leucine rich protein 1)
- LY75 (lymphocyte antigen 75)
- EREG (epiregulin)

Weak evidence from PAR-CLIP, PMID 27292025 (18):
- ZNF490 (zinc finger protein 490)
- TMEM154 (transmembrane protein 154)
- CNBP (CCHC-type zinc finger nucleic acid binding protein)
- MARVELD1 (MARVEL domain containing 1)
- CCDC8 (coiled-coil domain containing 8 subunit of 3M complex)
- TMT1A (thiol methyltransferase 1A)
- PDE7A (phosphodiesterase 7A)
- RMDN1 (regulator of microtubule dynamics 1)
- QPCT (glutaminyl-peptide cyclotransferase)
- RPL12 (ribosomal protein L12)
- MSC (musculin)
- AIG1 (androgen induced 1)
- PGAP1 (post-GPI attachment to proteins inositol deacylase 1)
- RRP15 (ribosomal RNA processing 15 homolog)
- SCARA3 (scavenger receptor class A member 3)
- CARD8 (caspase recruitment domain family member 8)
- ZMAT2 (zinc finger matrin-type 2)
- YWHAB (tyrosine 3-monooxygenase/tryptophan 5-monooxygenase activation protein beta)

Weak evidence from Sequencing, PAR-CLIP, PMID 20371350 (1):
CKAP2L

Weak evidence from Sequencing, PMID 20371350 (9):
- PTPN9 (protein tyrosine phosphatase non-receptor type 9)
- HIC2 (HIC ZBTB transcriptional repressor 2)
- ATF7 (activating transcription factor 7)
- HYCC2 (hyccin PI4KA lipid kinase complex subunit 2)
- RGMB (repulsive guidance molecule BMP co-receptor b)
- SCP2 (sterol carrier protein 2)
- PPP1CA (protein phosphatase 1 catalytic subunit alpha)
- LONRF1 (LON peptidase N-terminal domain and ring finger 1)
- TAOK2 (TAO kinase 2)
